MNXR201524: glucose-1,6-bisphosphate synthase

Reaction: alpha-D-glucose 1,6-bisphosphate (MNXM1102141) + H(+) (MNXM1) + (2R)-3-phosphoglycerate (MNXM727604) = alpha-D-glucose 6-phosphate (MNXM1105855) + (2R)-3-phospho-glyceroyl phosphate (MNXM1364464)
Mass and charge balanced.
EC numbers: 2.7.1.106 (glucose-1,6-bisphosphate synthase)

The same reaction in each source database:
- Rhea 70911: alpha-D-glucose 6-phosphate + (2R)-3-phospho-glyceroyl phosphate = alpha-D-glucose 1,6-bisphosphate + (2R)-3-phosphoglycerate + H(+)
